Raf-1 proto-oncogene, serine/threonine kinase
Class: enzyme
Family: RAF family
Genes: human RAF1; mouse Raf1; rat Raf1

Ligands:
Approved drug: avutometinib (inhibitor, inhibition; pIC50 7.2; human; PMID 24900832)
Approved drug: sorafenib (inhibitor, inhibition; pIC50 8.2; human; PMID 15466206)
Approved drug: vemurafenib (inhibitor, inhibition; pIC50 6.4-7.3; human; PMID 22808911, 26343583)
CCT196969 (inhibitor, inhibition; pIC50 8.0; human; PMID 25500121)
CCT241161 (inhibitor, inhibition; pIC50 8.2; human; PMID 25500121)
GW5074 (inhibitor, inhibition, selective; pIC50 8.1; human; PMID 15255937)
L779450 (inhibitor, inhibition; pIC50 8.9; human; PMID 18346893)
LY3009120 (inhibitor, inhibition; pIC50 7.8; human; PMID 26343583)
NST-628 (inhibitor, binding; pKd 7.4; human; PMID 38588399)
OSI-930 (inhibitor, inhibition; pIC50 7.4; human; PMID 16424037)
RIPK3 inhibitor 18 (inhibitor, inhibition; pIC50 8.0; human)
SB590885 (inhibitor, inhibition; pIC50 8.8; human; PMID 17145850)
TAK-632 (inhibitor, inhibition; pKd 9.3; human; PMID 23906342)
TAK-632 (inhibitor, inhibition; pIC50 8.9; human; PMID 23906342)
XP-102 (inhibitor, binding; pKd 8.5; human; PMID 26916115)
ZM336372 (inhibitor, inhibition; pIC50 7.2-7.5; human; PMID 18077363, 12534346)
agerafenib (inhibitor, inhibition; pKd 7.4; human; PMID 22168626)
balamapimod (inhibitor, inhibition; pIC50 6.9; human)
belvarafenib (inhibitor, inhibition; pIC50 8.3; human)
brimarafenib (inhibitor, inhibition; pIC50 9.7; human)
exarafenib (inhibitor, inhibition; pIC50 8.0; human)
exarafenib (inhibitor, inhibition; pIC50 8.9; human)
mosperafenib (inhibitor, inhibition; pKd 8.1; human)
naporafenib (inhibitor, inhibition; pKd 8.4; human; PMID 31059256)
plixorafenib (inhibitor, inhibition; pIC50 7.6; human; PMID 26466569)
tinlorafenib (inhibitor, inhibition; pIC50 8.4; human)